Text mining of the figure suggests these Homo sapiens genes: CDH1, CTNNB1, APC, GSK3B, AXIN2, LRP6, LRP5

Caption: (A) In the absence of Wnt ligands (left), intra-cytoplasmic β-catenin is sequestered in the “destruction complex”, which consists of the scaffold protein Axin2, APC, GSK3β, and CK1. This complex phosphorylates β-catenin marking it for ubiquitination and subsequent proteasomal degradation. Wnt ligand binding to its receptor complex (right), comprised of the Fzd receptor and the LRP 5 and 6 co-receptor proteins, leads to recruitment of the destruction complex to the cell membrane followed by its disassembly and accumulation of β-catenin in the cytoplasm. At this stage, β-catenin translocates into the nucleus where it displaces the transcriptional repressor proteins Groucho/TLE and binds to the nuclear Tcf1/Lef1 proteins to activate gene transcription. (B) Schematic view of long (p45) and short (p33) Tcf1 protein isoforms. The β-BD (red), HDAC (orange), and in HMG (blue) domains are depicted.APC, adenomatous polyposis coli; GSK3β, glycogen synthase kinase 3β; CK1, casein kinase 1; Fzd, frizzled; LRP, low-density lipoprotein receptor-related proteins; TLE, transducin-like Enhancer of split; Tcf, T cell factor; Lef, Lymphoid enhancer-binding factor; β-BD, β-catenin binding domain; HDAC, histone deacetylase; HMG, high-mobility group.
Paper: T cell factor 1 (Tcf1): a master regulator of the T cell response in disease. Giulia Escobar, et al. Sci Immunol. ;5(53):eabb9726. PMC8221367, F1
Pathway figure: Canonical Wnt Signaling Pathway and Tcf1
